Organism: Bos taurus
Type: enzyme
General function: Involved in sequence-specific DNA binding
Specific function: Since they lack a putative transactivation domain, the small Mafs behave as transcriptional repressors when they dimerize among themselves. However, they seem to serve as transcriptional activators by dimerizing with other (usually larger) basic-zipper proteins, such as NFE2L1/NRF1, and recruiting them to specific DNA-binding sites. Interacts with the upstream promoter region of the oxytocin receptor gene. May be a transcriptional enhancer in the up-regulation of the oxytocin receptor gene at parturition.

Associated metabolites:
Oxytocin

Protein: Transcription factor MafF (gene MAFF, UniProt A7YY73, BMDBP01831)